Acetyl-CoA biosynthesis in Vibrio parahaemolyticus serotype O3:K6 (strain RIMD 2210633)

Class: Metabolic intermediate biosynthesis

Sub-pathway: acetyl-CoA from acetate
Step 1 of 2: Acetate kinase 1, gene ackA1 (VP2082), UniProt Q87MZ4, EC 2.7.2.1
  acetate + ATP = acetyl phosphate + ADP [RHEA:11352]
  Cofactors: Mg(2+), Mn(2+)
  Location: Cytoplasm
  Evidence for the pathway: by sequence model
Step 1 of 2: Acetate kinase 2, gene ackA2 (VPA0611), UniProt Q87IJ5, EC 2.7.2.1
  acetate + ATP = acetyl phosphate + ADP [RHEA:11352]
  Cofactors: Mg(2+), Mn(2+)
  Location: Cytoplasm
  Function: Catalyzes the formation of acetyl phosphate from acetate and ATP. Can also catalyze the reverse reaction.
  Evidence for the pathway: by sequence model
